Equation: 8-hydroxycopalyl diphosphate = cis-abienol + diphosphate
Left side:
- 8-hydroxycopalyl diphosphate [copal-8-ol diphosphate(3−)]: CHEBI:64283; formula C20H35O8P2, charge -3; SMILES C/C(=C\COP(=O)([O-])OP(=O)([O-])[O-])CC[C@@H]1[C@@]2(C)CCCC(C)(C)[C@@H]2CC[C@@]1(C)O
Right side:
- cis-abienol: CHEBI:68624; formula C20H34O, charge 0; SMILES C=C/C(C)=C\C[C@@H]1[C@@]2(C)CCCC(C)(C)[C@@H]2CC[C@@]1(C)O
- diphosphate [diphosphate(3−)]: CHEBI:33019; formula HO7P2, charge -3; SMILES O=P([O-])([O-])OP(=O)([O-])O
Reaction SMILES (left to right): [H][C@@]12CC[C@@](C)(O)[C@H](CC/C(C)=C/COP(=O)([O-])OP(=O)([O-])[O-])[C@@]1(C)CCCC2(C)C>>[H][C@@]12CC[C@@](C)(O)[C@H](C/C=C(/C)C=C)[C@@]1(C)CCCC2(C)C.O=P([O-])([O-])OP(=O)([O-])O
Status: approved, chemically balanced.

Enzymes curated in Swiss-Prot (2 proteins, 2 organisms):
- Abies balsamea (Balsam fir) (Pinus balsamea): CAS (H8ZM73; experimental; PMID:22337889)
- Nicotiana tabacum (Common tobacco): ABS (G3CCC1; experimental; PMID:22672125)

Literature: PMID:22337889, PMID:22672125

Enzyme classification: EC 4.2.3.140, cis-abienol synthase
Cross-references: MetaCyc RXN-13770; KEGG R10276
Rhea entry RHEA:34463.
